MNXR136334: anteisoheptadecanoyl-cardiolipin synthase

Reaction: 2 Dianteisoheptadecanoylphosphatidylglycerol (MNXM5124) = Anteisoheptadecanoylcardiolipin (B. subtilis) (MNXM6175) + glycerol (MNXM89612)
Not balanced or not checked.
Compounds:
- Dianteisoheptadecanoylphosphatidylglycerol (MNXM5124; seedM:cpd15723)
- Anteisoheptadecanoylcardiolipin (B. subtilis) (MNXM6175; seedM:cpd15795)
- glycerol (MNXM89612; chebi:17754), C3H8O3, charge 0, SMILES OCC(O)CO

The same reaction in each source database:
- ModelSEED rxn10338 (anteisoheptadecanoyl-cardiolipin synthase): 2 Dianteisoheptadecanoylphosphatidylglycerol = Glycerol + Anteisoheptadecanoylcardiolipin (B. subtilis)
